LINC01116 (Homo sapiens): relations recorded in Comparative Toxicogenomics Database

LINC01116 is affected by all-trans-retinoic acid [PMID 23724009]; avobenzone [PMID 31016361]; benzo[a]pyrene [PMID 32234424]; bisphenol A [PMID 29275510]; methylarsonous acid [PMID 23487506]; methylparaben [PMID 31745603]; nickel sulfate [PMID 22714537]; sodium arsenite [PMID 25879800]; temozolomide [PMID 31758290]; triclosan [PMID 30510588].